glutathionylspermidine biosynthesis

2 reactions in ModelSEED biochemistry, ordered through shared intermediates.

1. gamma-L-glutamyl-L-cysteinyl-glycine:spermidine ligase (ADP-forming) (rxn01403): ATP + GSH + Spermidine => ADP + Phosphate + H+ + Glutathionylspermidine. EC 6.3.1.8, 6.3.1.9; dG'0 -3.6 +/- 0.6 kcal/mol (eQuilibrator)
2. unnamed reaction (rxn47459): ATP + GSH + Spermidine => ADP + Phosphate + H+. EC 6.3.1.8

Classes: Reductant Biosynthesis; Amine and Polyamine Biosynthesis; Cofactor, Prosthetic Group, Electron Carrier, and Vitamin Biosynthesis